Pik3r3 (MGI:MGI:109277)
Organism: Mus musculus
Type: Gene Ontology causal activity model

Annotated activities:
- Pik3r3 has 1-phosphatidylinositol-3-kinase regulator activity [direct assay: PMID 7542745]
- Pik3r3 acts causally upstream of or within insulin receptor signaling pathway [direct assay: PMID 7542745]
- Pik3r3 has protein binding; input Pik3ca [physical interaction: PMID 7542745]
Other statements:
- Pik3r3 (part of phosphatidylinositol 3-kinase complex) [physical interaction: PMID 7542745]